The RelA-associated Inhibitor (RAI) Family (TC 8.A.183)

Transporter Classification Database family. Class 8: Accessory Factors Involved in Transport; subclass 8.A: Auxiliary transport proteins. Superfamily: Ubiquitin Ligase (UL) Superfamily. 7 transport systems.

8.A.183.1.1  The RelA-associated inhibitor, PPP1R13L, AMFR, RNF45. It is an inhibitor of the ASPP protein, iASPP, also called the NFkB-interacting protein 1 (Bergamaschi et al. 2003). See also the family description and Zheng et al. 2022. It is an E3 ubiquitin-protein ligase, AMFR, of 643 aas and 6 - 8 TMSs in the first (N-terminal) half of the protein. The second (C-terminal) half is hydrophilic. This E3 ubiquitin-protein ligase mediates the polyubiquitination of lysine and cysteine residues in target proteins, such as CD3D, CYP3A4, CFTR, INSIG1, SOAT2/ACAT2 and APOB for proteasomal degradation (Shimizu et al. 1999, Liu et al. 2014, Wang et al. 2017). Homologs of AMFR can be found in the ER-RT family (TC# 3.A.16), the PPI family (TC# 3.A.20) and the Rcf family (8.A.112).
  Example: PPP1R13L of Homo sapiens
  Protein: AMFR (Q9UKV5) - E3 ubiquitin-protein ligase AMFR - Homo sapiens (Human) - 5 TMS - Endoplasmic reticulum membrane / Multi-pass membrane protein

8.A.183.1.2  E3 ubiquitin protein ligase, RIN2 isoform X3, of 505 aas and 6 TMSs.
  Example: RIN2 of Arachis hypogaea (peanut)
  Substrates: protein
  Protein: XP_025624721.1 - E3 ubiquitin protein ligase RIN2 isoform X3 - Arachis hypogaea - 4 TMS

8.A.183.1.3  E3 ubiquitin-protein ligase, synoviolin, Syvn1, of 621 aas and 6 TMSs.
  Example: Synoviolin of Anguilla anguilla (European eel)
  Substrates: protein
  Protein: XP_035267148.1 - E3 ubiquitin-protein ligase synoviolin - Anguilla anguilla - 5 TMS

8.A.183.1.4  E3 ubiquitin-protein ligase, Hrd1, of 853 aas and 6 TMSs. The N-terminal transmembrane domain resembles that of Q6NPT7 (TC# 3.A.16.1.5) while the C-terminal domain is rich in serine and proline, resembling S7UI33 (TC# 1.A.17.2.5)
  Example: Hrd1 of Ceratobasidium sp. 395
  Substrates: protein
  Protein: KAG8719545.1 - E3 ubiquitin-protein ligase hrd1 - Ceratobasidium sp. 395 - 6 TMS

8.A.183.1.5  E3 ubiquitin ligase RIN2-like protein of 402 aas and 6 - 8 TMSs.
  Example: RIN2 of Micractinium conductrix
  Substrates: protein
  Protein: PSC71052.1 - E3 ubiquitin ligase RIN2-like - Micractinium conductrix - 5 TMS

8.A.183.1.6  ERAD-associated E3 ubiquitin-protein ligase, HRD1, of 458 aas and 6 TMSs.
  Example: HRD1 of Plasmodium falciparum
  Substrates: protein
  Protein: ETW46879.1 - hypothetical protein PFMALIP_05042 - Plasmodium falciparum MaliPS096_E11 - 4 TMS

8.A.183.2.1  Lipid droplet-regulated VLDL assembly factor, AUP1 of 410 aas and possibly as many as 4 TMSs at residue positions 20 - 60 ( 2 TMSs) + 1 at residue 200 + 1 at about residue 340. It plays a role in the translocation of terminally misfolded proteins from the endoplasmic reticulum (ER) lumen to the cytoplasm and their degradation by a proteasome. It also plays a role in lipid droplet formation and induces lipid droplet clustering (Klemm et al. 2011). It also regulates the ER-associated degradation and polyubiquitination of NKCC2 (Frachon et al. 2024).
  Example: AUP1 of Homo sapiens
  Protein: AUP1 (Q9Y679) - Lipid droplet-regulating VLDL assembly factor AUP1 - Homo sapiens (Human) - 2 TMS - Cytoplasmic vesicle